3-methylthiopropanoate biosynthesis

Organisms with evidence: Klebsiella oxytoca, Klebsiella pneumoniae, Oryza sativa
Source: MetaCyc

Identifier: PWY-5389
Synonyms: methylthiopropionate biosynthesis
Pathway class: Sulfur-Containing Secondary Compound Biosynthesis
Expected taxonomic range: Bacteria; Viridiplantae
References: PMID 11371200, 16989860, 12715879, 12402029, 16297065, 479166, 8899985

Summary:
General Background

3-Methylthiopropanoate is produced by several routes: (i) catabolism of methionine [PMID 479166], (ii) demethylation of dimethylsulfoniopropionate in bacteria [PMID 8899985] or (iii) a shunt route of the 3-methylthiopropanoate biosynthesis.

In the latter route, represented here, 1,2-dihydroxy-3-keto-5-methylthiopentene is oxidized to formate and 3-methylthioproprionate. The purpose of this shunt route, also known as the off-pathway reaction of methionine salvage, is yet unknown; it has been postulated that it might provide a mechanism for regulating methionine levels in vivo [PMID 11371200].

The enzyme responsible for the formation of 3-(methylthio)propanoate is acireductone dioxygenase. This enzyme has been found in a number of species and has been shown to be involved in the catalysis of two reactions: the Fe2+-dependent conversion of 1,2-dihydroxy-5-(methylthio)pent-1-en-3-one into 2-oxo-4-methylthiobutanoate (EC 1.13.11.53) and the Ni2+-dependent conversion of the same substrate into 3-(methylthio)propanoate (EC 1.13.11.54) [PMID 16989860]. This enzyme has been characterized for Klebsiella pneumoniae (see acireductone dioxygenase) and in rice. The latter was shown to catalyze mostly the Fe2+-acireductone dioxygenase step. Indeed, this enzyme appears to have a preference for Fe2+ rather than Ni2+ suggesting it might be involved mostly in the S-methyl-5-thio-α-D-ribose 1-phosphate degradation rather than the shunt pathway producing the cytotoxic compound 3-S-methylthiopropionate [PMID 16297065].

This Pathway in Plants:

In plants, the production of 3-methylthiopropionate remains uncertain. The compound is cytotoxic to plant cells and has been reported in leaves of cassava infected by Xanthomonas campestris as a blight-inducing toxin [Perreaux86]. It is known to be produced by phytopathogens and by soil microorganisms, and to affect the growth of plant seedlings [PMID 12715879].

Steps:
1. 1,2-dihydroxy-5-(methylsulfanyl)pent-1-en-3-one + oxygen => H+ + 3-(methylsulfanyl)propanoate + formate + carbon monoxide (EC 1.13.11.53; R146-RXN)
   enzyme: acireductone dioxygenase [nickel(II)-requiring] [Klebsiella oxytoca], encoded by mtnD (Q9ZFE7); cofactors: Ni2+
   enzyme: 1,2-dihydroxy-5-(methylthio)pent-1-en-3-one:oxygen oxidoreductase (formate- and CO-forming) [Oryza sativa], encoded by ARD1 (Os10g0419400)

Genes (2): mtnD, ARD1
